MicroRNAs in apoptosis, autophagy and necroptosis
MicroRNAs in apoptosis, autophagy and necroptosis. Zhenyi Su, et al. Oncotarget. 2015 Apr 20;6(11):8474-8490. PMC4496162, F4

Necroptosis is triggered by TNF receptor superfamily members, TLRs, IFNRs, TCR, cellular metabolic and genotoxic stresses, and anticancer drugs. In TNF-α-induced necroptosis, the engagement of TNFR1 recruits Complex I (composed of TRADD, RIP1, TRAF2, CYLD, and cIAP1/2). In this complex, cIAP1 and cIAP2 ubiquitinate RIP1, whereas CYLD deubiquitinates RIP1. Polyubiquitinated RIP1 promotes NF-κB activation and prevents the formation of Complex II a (composed of caspase-8, FADD, RIP1) and Complex II b (composed of caspase-8, FADD, RIP1, RIP3, and MLKL), thus promoting cell survival and inhibiting apoptosis and necroptosis. RIP1 deubiquitination enables Complex II a formation, but whether the cell undergoes necroptosis is dependent on caspase-8 activity. Activated caspase-8 cleaves RIP1 and RIP3 and blocks necroptosis. However, if caspase-8 is inactivated by a pharmacological inhibitor (e.g., zVAD), an endogenous inhibitor (e.g., c-FLIPS) or genetic caspase-8 or FADD inhibition/deletion, it loses the capacity to cleave RIP1 and RIP3, leading to the trans-phosphorylation of these two kinases and the formation of a filamentous-like complex termed the necrosome. The RIP1-RIP3 necrosome subsequently recruits and activates MLKL and PGAM5. MLKL is phosphorylated by RIP3 and then forms a homotrimer that translocates to the plasma membrane, and this event leads to necrotic plasma membrane permeabilization. Upon necrosis induction, PGAM5S recruits and activates Drp1, which leads to mitochondrial fission, which is an early and necessary step for necrosis execution. The miRNAs involved in the regulation of key components of the necroptotic pathway are shown in the diagram in dark blue. TLRs, Toll-like receptors; TCR, T-cell receptor; IFNRs, interferon receptors; TNFR1, TNF-α receptor 1; TRADD, TNFR1-associated death domain protein; TRAF2, TNF receptor-associated factor 2; CYLD, cylindromatosis; cIAP1/2, cellular inhibitor of apoptosis 1/2; RIP1, receptor-interacting protein kinase 1, also referred to as RIPK1; IKK, IκB kinase; c-FLIPS, cellular FLICE-like inhibitory protein, short form. PGAM5, phosphoglycerate mutase 5; MLKL, mixed lineage kinase domain-like; Drp1, dynamin-related protein 1.

Automatic matches of the figure's words to Homo sapiens gene names (unchecked): TRAF2, TRADD, CYLD, TLR3, FADD, PGAM5, MLKL, CA1
